Organism: Bradyrhizobium sp. (strain BTAi1 / ATCC BAA-1182)

Sub-pathway: CO(2) and formate from oxalate
Step 1 of 2: Formyl-CoA:oxalate CoA-transferase, gene frc (BBta_3113), UniProt A5EGD7, EC 2.8.3.16
  formyl-CoA + oxalate = oxalyl-CoA + formate [RHEA:16545]
  Function: Involved in the catabolism of oxalate and in the adapatation to low pH via the induction of the oxalate-dependent acid tolerance response (ATR). Catalyzes the transfer of the CoA moiety from formyl-CoA to oxalate (By similarity).
  Evidence for the pathway: by sequence model

Pathway: oxalate degradation (metabolic intermediate degradation) in Bradyrhizobium sp. (strain BTAi1 / ATCC BAA-1182).
